# Sodium/proton exchanger complex, NHE1-CHP2 variant
Organism: Homo sapiens
Complex Portal accession: CPX-26462
Assembly: Heterotetramer

Electroneutral ATP-dependent, secondary active transporter present in the basolateral plasma membrane of polarized epithelia where it mediates the exchange of extracellular Na+ for intracellular H+ thus maintaining a neutral intracellular pH and cell volume.

Properties: The SLC9A1 molecules form a symmetrical dimer, linking via a region of their transmembrane domains. The two CHP2 molecules reside at opposite ends of the SLC9A1 dimer. When transitioning between on outward and inward state, the SLC9A1 dimerization domain remains fixed in position while the core domain undergoes up and down movement across the membrane.

Gene Ontology: basolateral plasma membrane (GO:0016323); cation-transporting ATPase complex (GO:0090533); sodium:proton antiporter activity (GO:0015385); regulation of intracellular pH (GO:0051453); intracellular sodium ion homeostasis (GO:0006883)

Components:
CHP2 (Calcineurin B homologous protein 2, UniProt O43745), 2 copies
SLC9A1 (Sodium/hydrogen exchanger 1, UniProt P19634), 2 copies

Rhea reactions: RHEA:29419
PDB structures: 2BEC
Evidence: physical interaction evidence used in manual assertion (ECO:0000353); intact:EBI-25684606
References: PMID 16710297, PMID 31912575